L-methionine biosynthesis via de novo pathway in Rhizobium etli (strain CIAT 652)

Class: Amino-acid biosynthesis

Sub-pathway: O-acetyl-L-homoserine from L-homoserine
Step 1 of 1: Homoserine O-acetyltransferase, gene metAA (RHECIAT_CH0004322), UniProt B3PRW0, EC 2.3.1.31
  L-homoserine + acetyl-CoA = O-acetyl-L-homoserine + CoA [RHEA:13701]
  Location: Cytoplasm
  Evidence for the pathway: by sequence model
